GINsim logical model, repository saran-pankaew/autophagy: Atg_stress_v10 (part 1 of 2)


Species
- Apoptosis: levels 0-1. Ok
- Proliferation: levels 0-1
- O_stress: levels 0-1; fixed
- Growth_factor: levels 0-1; fixed
- TNF_receptor and trail receptor: symbol TNF_R_or_DR; levels 0-1; fixed
- AA_Starvation: levels 0-1; fixed
- Nrf2: symbol NFE2L2; levels 0-1. NFE2L2   Keap1 [1,max] ; negative Fact : Direct interaction between Nrf2 and Keap1. Interaction leads to ubiquitination and degradation of Nrf2. Organism : N/A Personnal comment : A lot of diverse experimental data comfirm this interaction. Confidence : 9.9/10  GSK-3 [1,max] ; negative β-TrCP [1,max] ; negative SCF_C [1,max] ; negative Fact : Nrf2 est phosphorilé par GSK-3, ce qui permet sa dégradation par le complexe B-TrCP+SCF_E3. Tout cela indépendament de Keap1. Organism : HEK293 Confidence : 8/10  "SCF/{beta}-TrCP promotes glycogen synthase kinase 3-dependent degradation of the Nrf2 trans
- Keap1: symbol KEAP1; levels 0-1. KEAP1   p21 [1,max] ; negative Fact : p21 interact with Nrf2 DLG domain, partially disrupting its association with Keap1, hence preventing the ubiquitination of Nrf2 and upregulating it. Confidence : 8/10  "Direct interaction between Nrf2 and p21(Cip1_WAF1) upregulates the Nrf2-mediated antioxidant response" "PGAM5 tethers a ternary complex containing Keap1 and Nrf2 to mitochondria." PMID : 18387606  p62 [1,max] ; negative Fact : p62 interact with Keap1 through its KIR motif. This interaction competitively disrupt the Keap1/Nrf2 interaction. Increase in p62 leads to stabilization of Nrf2. Conf
- GSK-3: symbol GSK3A; levels 0-1. GSK3A   Akt [1,max] ; negative S6K [1,max] ; negative "The PTEN-PI3K pathway: of feedbacks and cross-talks" PMID : 18794886
- Nqo1: symbol NQO1; levels 0-1. NQO1   Nrf2 [1,max] ; positive Fact : KO/rescue successif de la cascade p62/Keap1/Nrf2/Nqo1/P53 avec des siRNA et des expressions ectopic. Il y a bien un ARE dans le promoter de Nqo1. Nrf2 augmente l'expression de Nqo1. Organism : HCT116 Confidence : 7.5/10 "Persistent expression of Nqo1 by p62-mediated Nrf2 activation facilitates p53-dependent mitotic catastrophe" PMID : 21821009
- LKB1: symbol STK11; levels 0-1. STK11  Fact : LKB1 is phosphorilated by ATM during ROS (H2O2) exposure.  Organism : HEK293; MEF Confidence : 7.5 "ATM signals to TSC2 in the cytoplasm to regulate mTORC1 in response to ROS" PMID: 20160076
- ATM: levels 0-1. ATM  ROS_high [1,max] ; positive Fact : the ATM-dependant repression of mTOR_C1 is activated in a dose-depdant manner by ROS Organism : HEK293; MEF Confidence : 7.5 "ATM signals to TSC2 in the cytoplasm to regulate mTORC1 in response to ROS" PMID: 20160076
- Ulk_Complexe: symbol Ulk_C; levels 0-1. Atg13 [1,max] ; positive "Autophagy, mitochondria and oxidative stress: cross-talk and redox signalling" PMID : 22187934  FIP200 [1,max] ; positive "Self-consumption: the interplay of autophagy and apoptosis" PMID : 24401948  Ulk1 [1,max] ; positive "Autophagy, mitochondria and oxidative stress: cross-talk and redox signalling" PMID : 22187934
- p21_CDKN1A_waf1: symbol p21; levels 0-1. CDKN1A   p53 [1,max] ; positive Fact : p21 is upregulated by p53 Organism : N/A Confidence : 9.9/10 "p53-Dependent and independent expression of p21 during cell growth, differentiation, and DNA damage" PMID : 7774811  FOXO [1,max] ; positive Fact : Forkhead binding element in p21 promoter, closely matching the FOXO subfamily binding site. Mutation in this site cancel the response to TGFB of this promoter. FOXO bind to the promoter after TGFB stimulation. Increase of p21 after TGFB stimulation is dependent of the binding of FOXO on its promoter. Organism : Hacat; DU145; PC3; U87MG; human primar
- p53_nuclear: symbol TP53_nuc; levels 0-1. TP53   Nqo1 [1,max] ; positive Fact : KO/rescue successif de la cascade p62/Keap1/Nrf2/Nqo1/P53 avec des siRNA et des expressions ectopic. Il y a bien un ARE dans le promoter de Nqo1. Nrf2 augmente l'expression de Nqo1. Organism HCT116 Personnal comment : Paper speaks of increased stabilisation and action of p53, so no actual indication of the compartiment of p53. Confidence : 7.5/10 "Persistent expression of Nqo1 by p62-mediated Nrf2 activation facilitates p53-dependent mitotic catastrophe" PMID : 21821009  Mdm2 [1,max] ; negative Fact : Ubiquitinilation of p53 by Mdm2 "p53 and autophagy in c
- FOXO: levels 0-1. FOXO*  Akt [1,max] ; negative Fact : Akt phosphorilate FOXO, Preventing it from entering the nucleus (FOXO is a transcription factor). Organism : CCL39 Personnal comment : Fact backed up by numerous other publications. Confidence : 9/10 "Akt promotes cell survival by phosphorylating and inhibiting a Forkhead transcription factor" PMID : 15084259  TGFB [1,max] ; positive Fact : FOXO bind to the promoter of p21 after TGFB stimulation. the TGFB activation of FOXO is indirect and would actually be mediated by Smad3 and Smad4. Organism : Hacat; DU145; PC3; U87MG; human primary keratinocytes confide
- mTor_C1: symbol MTOR; levels 0-1. Starvation [1,max] ; negative  "Autophagy, mitochondria and oxidative stress: cross-talk and redox signalling"  Raptor [1,max] ; negative Fact : Phosphorilation of raptor by AMPK is necessary for the inhibition of mTOR kinase activity. Phosphorilated raptor coprecipitate with mTOR. Organism : HEK293, C2C12 Confidence : 8/10 "AMPK phosphorylation of raptor mediates a metabolic checkpoint" PMID : 18439900  RagD [1,max] ; positive Fact : The Rag proteins are likely to be activators of mTORC1. However, it seems that RagC is actually the key player, and interacts with raptor. Organism : HEK293 Pers
- Atg13: symbol ATG13; levels 0-1. ATG13   mTor_C [1,max] ; negative Fact : inhibiting phosphorilation of ATG13 "Autophagy, mitochondria and oxidative stress: cross-talk and redox signalling" PMID : 22187934 "Autophagy regulation by nutrient signaling" PMID: 24343578
- FIP200: symbol RB1CC1; levels 0-1. RB1CC1   p53_cyto [1,max] ; negative Fact : TP53 interacts with RB1CC1.  "Self-consumption: the interplay of autophagy and apoptosis" PMID : 24401948 "p53 inhibits autophagy by interacting with the human ortholog of yeast Atg17, RB1CC1/FIP200" PMID: 21775823
- p53_cyto: symbol TP53_cyto; levels 0-1. TP53  Mdm2 [1,max] ; negative Fact : Mdm2 permet l'ubiquitination de p53.  Organism : Mouse macrophages Personnal comment : L'inhibition de mdm2 entraine ainsi une augmentation de la forme cytosolique de p53 mais pas forcement de sa forme nucléaire. Confidence : 8.5/10 "Transcription factor Nrf2 maintains the basal expression of Mdm2: An implicationof the regulation of p53 signaling by Nrf2" PMID : 21211512 "p53 and autophagy in cancer: Guardian of the genome meets guardian of the proteome" PMID : 21112207  Nqo1 [1,max] ; positive Fact : Paper speaks of increased stabilisation and action of p5
- Ulk1: symbol ULK1; levels 0-1. ULK1   AMPK [1,max] ; positive "Autophagy, mitochondria and oxidative stress: cross-talk and redox signalling" PMID : 22187934  mTor_C [1,max] ; negative fact : inhibiting phosphorilation (ser757) "Role of AMPK-mTOR-Ulk1/2 in the Regulation of Autophagy: Cross Talk, Shortcuts, and Feedbacks" PMID : 22025673 "Autophagy regulation by nutrient signaling" PMID: 24343578  TRAF6 [1,max] ; positive Fact : The ubiquitinilation by TRAF6 on Lys63 increas the stability and activity of Ulk1. It also facilitate its self association Organism : HEK29; MEF Confidence : 8/10 "mTOR inhibits autophagy by control
- AMPK: symbol PRKA; levels 0-1. [CORRECTED 2026-09: Growth_factor clause sign inverted to !Growth_factor - the model's own citation (PMID 21613612, "Serum starvation: caveat emptor") describes AMPK activation under serum STARVATION, i.e. absence of growth factor, not its presence.] PRKA*  ATP_low [1,max] ; positive Fact : 2DG (respiratory chain uncoupling chemical) treatment induce the phosphorilation of AMPK, hence an increase of its activity. Organism : HEK293; C2C12 Personnal comment : The energy sensing role of AMPK is well documented and an broadly accepted fact. Confidence : 9/10 "TSC2 mediates cellular energy response
- PERK: symbol EIF2AK3; levels 0-1. [CORRECTED 2026-09: removed the unconditional MYC branch (unsourced - no PMID, unlike the ER_stress clause which has 3) - it made growth-factor-only conditions deterministically apoptotic via unconditional PERK/CHOP activation.] EIF2AK3   ER_stress [1,max] ; positive Fact : Er_stress activate EIF2AK3(PERK) "Calcium homeostasis and ER stress in control of autophagy in cancer cells" PMID: 25821797 "Nrf2-Keap1 defines a physiologically important stress response mechanism" PMID : 15519281 "Mechanisms of ER Stress-Mediated Mitochondrial Membrane Permeabilization" PMID: 20169117  cMyc [1,max] ; posi
- Raptor: symbol RPTOR; levels 0-1. RPTOR   AMPK [1,max] ; positive Fact : Raptor present an AMPK specific phosphorilation site. Activation of AMPK induce phosphorilation (activation) of raptor in-vivo. Organism : HEK293, C2C12 Confidence : 8/10 "AMPK phosphorylation of raptor mediates a metabolic checkpoint" PMID : 18439900  Ulk1 [1,max] ; negative "Role of AMPK-mTOR-Ulk1/2 in the Regulation of Autophagy: Cross Talk, Shortcuts, and Feedbacks" PMID : 22025673  RagA-B [1,max] ; positive Fact : RagA and B proteins, when bound with GTP, interact with raptor, hence recruting the mTor-Raptor complexe to the lysosome (Rag proteins are
- TSC2_C: symbol TSC2; levels 0-1. TSC2 /TSC1  AMPK [1,max] ; positive Fact : 2DG treatment (see AMPK node) induce TSC2 phosphorilation, but not when AMPK is knockdown. Also, TSC2 possesses AMPK phosphorilation sites. Personnal comment : Knock downs performed with siRNA. Confidence : 7/10 "TSC2 mediates cellular energy response to control cell growth and survival" PMID : 14651849  Akt [1,max] ; negative "The PTEN–PI3K pathway of feedbacks and cross-talks" PMID : 18794886  p53_nuc [1,max] ; positive Fact : TSC2 transcription upregulated by p53 "Regulation of autophagy by stress-responsive transcription factors" PMID : 23726895
- AMBRA1: levels 0-1. AMBRA1   Ulk1 [1,max] ; positive Fact : Phosphorilation by ULK1 detach AMBRA1 from its cytosqueleton docking site, hence recruiting it to the "Exocyst".  Organism : HEK293; MEF Confidence  : 7/10  mTor_C1 [1,max] ; negative Fact : inactivating phosphorilation by mTor_C1 on Ser52 Organism : HEK293; MEF Confidence  : 8/10 "mTOR inhibits autophagy by controlling ULK1 ubiquitylation, self-association and function through AMBRA1 and TRAF6" PMID : 23524951 "mTOR, AMBRA1, and autophagy : An intricate relationship" PMID : 23907135 "Role of AMPK-mTOR-Ulk1/2 in the Regulation of Autophagy: Cross Talk, S
- Mdm2: symbol MDM2; levels 0-1. MDM2  Nrf2 [1,max] ; positive Fact : Mdm2 possède un element ARE dans son premier intron. Son expression et son activité BASALE seulement sont corrélées avec l'expression de Nrf2. Organism : Mouse macrophages Confidence : 7.5/10 "Transcription factor Nrf2 maintains the basal expression of Mdm2: An implicationof the regulation of p53 signaling by Nrf2" PMID : 21211512  Akt [1,max] ; negative "The PTEN-PI3K pathway: of feedbacks and cross-talks" PMID : 18794886  p53_nuc [1,max] ; positive Fact : p53 is a transcription factor of Mdm2 "p53 and autophagy in cancer: Guardian of the genome meets guar
- Bcl2_BECN1_complexe: symbol BCL2_BECN1_C; levels 0-1. BCL2   p62 [1,max] ; negative Fact : p62 co-ip avec Bcl-2, l'expression protéique de LC3-II est corrélé avec elle de p62 Personnal comment : SiRNA knock downs et Co-ip non croisé (antiBcl-2 only) sur Hela et HEK293. Les knock down sont tout ou rien, on aurait aimé voir un gradient (Surtout que leur SiRNA semble totalement anhihiler l'expression de leur coble, ce qui est bizar pour du siRNA). Confidence : 4/10 "Bcl-2-dependent upregulation of autophagy by sequestosome 1/p62 in vitro" PMID : 23564079   Noxa [1,max] ; negative Bax [1,max] ; negative Puma [1,max] ; negative Fact : These factors co
- Beclin1: symbol BECN1; levels 0-1. BECN1   BCL2_C [1,max] ; negative "Self-consumption: the interplay of autophagy and apoptosis" PMID : 24401948  Ulk_C [1,max] ; positive Fact : Ulk-1 (and Ulk-2) phosphorilate Beclin-1 in amino-acid starvation conditions. This phosphorilation is critical for the production of PI3P by the Beclin-1_VPS34_Atg14L/UVRAG complexes at the forming phagophore. This phosphorilation only affect Beclin-1_VSP34_Atg14L/UVRAG complexes, but not Beclin-1_VPS34 complexes. Organism : Mouse Embrionic Fibroblast; C. Elegans Confidence : 8/10 "ULK1 induces autophagy by phosphorylating Beclin-1 and activating VPS34
- Akt: symbol AKT1; levels 0-1. AKT*  PIK3CA [1,max] ; positive PPP2RA [1,max] ; negative MTOR_C2 [1,max] ; positive "The PTEN–PI3K pathway of feedbacks and cross-talks" PMID : 18794886
- PI3K_C1: symbol PIK3CA; levels 0-1. PIK3CA   PTEN [1,max] ; negative PDGFRA-B [1,max] ; positive IRS1 [1,max] ; positive "The PTEN–PI3K pathway of feedbacks and cross-talks" PMID : 18794886  IKBKB [1,max] ; negative Fact : Direct inhibitory phosphorilation of the PIK3R1 subunit "Regulation of autophagy by stress-responsive transcription factors" PMID : 23726895  RAS [1,max] ; positive GAB [1,max] ; positive RTK [1,max] ; positive Fact : PI3K can be activated either by direct binding to activated RTK, binding to GAP, or by activated RAS. "RAS Interaction with PI3K: More Than Just Another Effector Pathway" PMID : 21779497
- RagA_and_B: symbol RRAGA; levels 0-1. RRAGA   AA_Starvation [1,max] ; positive AA [1,max] ; negative Fact : RagA and B proteins, when bound with GTP, interact with raptor, hence recruting the mTor-Raptor complexe to the lysosome (Rag proteins are bound to the lysosome), where mTor is activated (by Rheb). Rag are GTPases, so when they bound GTP, they lyse it to GDP then dissociate from it. It is uspected that Sestrins regulate the activation of mTor through RagA and B proteins because they prevent the dissociation of GDP from RagA and B, hence decreasing the Rag-GTP/Rag-GDP ratio (hence eventually inhibiting mTor_C1). The activity
- Atg14L: symbol ATG14; levels 0-1. ATG14  Beclin1 [1,max] ; positive Fact : Atg14L Must be in complexe with Beclin1 and VSP34 to recruit Beclin at the forming phagophore, hence allowing it to be phosphorilated by the Ulk complexe. Organism : Mouse Embrionic Fibroblast; C. Elegans Confidence : 8/10 "ULK1 induces autophagy by phosphorylating Beclin-1 and activating VPS34 lipid kinase" PMID : 23685627  FOXO [1,max] ; positive Fact : Transcription activation of ATG14 by FOXO1 "Regulation of autophagy by stress-responsive transcription factors" PMID : 23726895
- VPS34: symbol PIK3C3; levels 0-1. PIK3C3   Atg14L [1,max] ; positive Beclin1 [1,max] ; positive Fact : VPS34 produces PI3P specifically for the elongation of the autophagosome when in complexe with activated Beclin-1 and Atg14L Organism : Mouse Embrionic Fibroblast; C. Elegans Confidence : 8/10 "ULK1 induces autophagy by phosphorylating Beclin-1 and activating VPS34 lipid kinase" PMID : 23685627  KIAA0226 [1,max] ; negative UVRAG [1,max] ; positive "The Beclin 1-VPS34 complex--at the crossroads of autophagy and beyond" PMID : 20356743  Rab5 [1,max] ; positive "Maturation of autophagosomes and endosomes: A key role for Rab7" PM
- Rab7: symbol RAB7A; levels 0-1. RAB7A   UVRAG [1,max] ; positive "The Beclin 1-VPS34 complex--at the crossroads of autophagy and beyond" PMID : 20356743  Mon1_Ccz1_C [1,max] ; positive Fact : Mon1_Ccz1_C activate a GEF (VPS39 ?) of Rab7 and displaces Rabex5, thus inactivating Rab5. It also controls the localisation of Rab7 on the late endosomes (and autophagosomes ?). "Maturation of autophagosomes and endosomes: A key role for Rab7" PMID : 23220125
- UVRAG_Free: symbol UVRAG; levels 0-1. UVRAG  PIK3C3 [1,max] ; positive Fact : UVRAG interacts with PIK3C3 on the autophagosome membrane "Maturation of autophagosomes and endosomes: A key role for Rab7" PMID : 23220125
- PI3P: levels 0-1. VSP34 [1,max] ; positive Fact : VPS34 produces PI3P specifically for the elongation of the autophagosome when in complexe with activated Beclin-1 and Atg14L Organism : Mouse Embrionic Fibroblast; C. Elegans Confidence : 8/10 "ULK1 induces autophagy by phosphorylating Beclin-1 and activating VPS34 lipid kinase" PMID : 23685627
- LC3-II: symbol MAP1LC3A_II; levels 0-1. MAP1LC3A   LC3-I [1,max] ; positive Atg3 [1,max] ; positive Fact : Once LC3-1 is recruited to the PAS thanks to its interaction with Atg3, LC3-1 is lipidated (due to the high concentration of PE at the PAS). This lipidation is critical for the elongation of the forming phagophore.  "Dynamics and diversity in autophagy mechanisms: lessons from yeast" PMID : 19491929 "Biology and trafficking of ATG9 and ATG16L1, two proteins that regulate autophagosome formation" PMID : 23669359  PKA [1,max] ; negative Fact : PKA phosphorilate LC3 on Ser 12, preventing its lipidation. Organism : SH-SY5Y (mammal)
- Atg3: symbol ATG3; levels 0-1. ATG3  Atg7 [1,max] ; positive Atg16L_Atg5_Atg12 [1,max] ; positive Fact : Atg3 is bound to LC3-I thanks to Atg7. Then it interacts with Atg12 from the Atg5/Atg12Atg/16L complexe, hence it is dragged along with this complexe and recruit LC3-I to the PAS. "Biology and trafficking of ATG9 and ATG16L1, two proteins that regulate autophagosome formation" PMID : 23669359
- S6K: symbol RPS6KB1; levels 0-1. RPS6KB1   mTor_C [1,max] ; positive "The PTEN-PI3K pathway: of feedbacks and cross-talks" PMID : 18794886
- IRS1: levels 0-1. IRS1   S6K [1,max] ; negative "The PTEN-PI3K pathway: of feedbacks and cross-talks" PMID : 18794886  Insuline [1,max] ; positive Fact : IRS1 is activated by binding of insuline to its receptor "RAS Interaction with PI3K: More Than Just Another Effector Pathway" PMID : 21779497
- PTEN: levels 0-1. PTEN  ROCK [1,max] ; positive NEDD4-1 [1,max] ; negative "The PTEN–PI3K pathway of feedbacks and cross-talks" PMID : 18794886  p53_nuc [1,max] ; positive Fact : PTEN transcription upregulated by p53 "Regulation of autophagy by stress-responsive transcription factors" PMID : 23726895
- Autophago_synthesis: symbol Atphgo_form; levels 0-1. PI3P [1,max] ; positive "The Beclin 1-VPS34 complex--at the crossroads of autophagy and beyond" PMID : 20356743 LC3-II [1,max] ; positive "Dynamics and diversity in autophagy mechanisms: lessons from yeast" PMID : 19491929
- Autophagosome_maturation: symbol Atphgo_mat; levels 0-1. Rubicon [1,max] ; negative Rab7 [1,max] ; positive "The Beclin 1-VPS34 complex--at the crossroads of autophagy and beyond" PMID : 20356743
- Rheb: symbol RHEB; levels 0-1. RHEB   Akt [1,max] ; negative TSC2_C [1,max] ; negative "The PTEN-PI3K pathway: of feedbacks and cross-talks" PMID : 18794886
- FKBP38: symbol FKBP8; levels 0-1. FKBP8   Rheb [1,max] ; negative "The PTEN-PI3K pathway: of feedbacks and cross-talks" PMID : 18794886
- PP2A: symbol PPP2R; levels 0-1. PPP2R*  FOXO [1,max] ; positive Fact : direct inhibition by FOXO members "The PTEN–PI3K pathway of feedbacks and cross-talks" PMID : 18794886
- PDGFRA_and_B: symbol PDGFRA; levels 0-1. PDGFRA; PDGFRB   mTor_C [1,max] ; negative Fact: Transcriptionnal regulation "The PTEN–PI3K pathway of feedbacks and cross-talks" PMID : 18794886
- eIF4E: symbol EIF4E; levels 0-1. EIF4E   4EBP1 [1,max] ; negative "The PTEN–PI3K pathway of feedbacks and cross-talks" PMID : 18794886
- RhoA: symbol RHOA; levels 0-1. RHOA   PI3K_C1 [1,max] ; negative "The PTEN–PI3K pathway of feedbacks and cross-talks" PMID : 18794886
- ROCK: levels 0-1. ROCK*  RhoA [1,max] ; positive "The PTEN–PI3K pathway of feedbacks and cross-talks" PMID : 18794886
- NEDD4-1: symbol NEDD4; levels 0-1. NEDD4   PI3K_C1 [1,max] ; positive "The PTEN–PI3K pathway of feedbacks and cross-talks" PMID : 18794886
- 4E-BP1: symbol EIF4EBP1; levels 0-1. EIF4EBP1  mTor_C1 [1,max] ; positive "The PTEN–PI3K pathway of feedbacks and cross-talks" PMID : 18794886
- TRAF6: levels 0-1. TRAF6   AMBRA1 [1,max] ; positive Fact : AMBRA1 (when in complexe with Ulk1) interact with TRAF6, allowing Ulk1 ubiquitinilation on Lys 63 by TRAF6.  Organism : HEK293; MEF Confidence : 8/10 "mTOR inhibits autophagy by controlling ULK1 ubiquitylation, self-association and function through AMBRA1 and TRAF6" PMID : 23524951 "mTOR, AMBRA1, and autophagy : An intricate relationship" PMID : 23907135  A20 [1,max] ; negative Fact : A20 deubiquitinilated TRAF6, hence inhibiting it. Organism : HEK293; RAW 264.7 Confidence : 8/10 "TRAF6 and A20 regulate lysine 63-linked ubiquitination of Beclin-1 to con
- TFEB: levels 0-1. TFEB   mTor_C [1,max] ; negative "mTOR, AMBRA1, and autophagy : An intricate relationship" PMID : 23907135  MAP3K [1,max] ; negative Fact : Phosphorilation on S142 by MAP3K prevent TFEB from going into the nucleus "A Non-canonical MEK_ERK Signaling Pathway Regulates Autophagy via Regulating Beclin 1" PMID : 19520853
- cMyc: symbol MYC; levels 0-1. MYC  AMBRA1 [1,max] ; negative Fact : This is an indirect inhibition. AMBRA1 activate the specific dephosphorilation (inactivation) of cMyc by activating PP2A (a phosphatase, wich is specifically directed toward cMyc when activated by AMBRA1). Organism : HEK293; MEF Confidence : 6.5/10 "AMBRA1 links autophagy to cell proliferation and tumorigenesis by promoting c-Myc dephosphorylation and degradation" PMID : 25438055   GSK3A [1,max] ; negative MAP3K [1,max] ; positive http://arn.elte.hu/protein/P01106
- Mon1_Ccz1_C: symbol MON1A; levels 0-1. MON1A; CCZ1   PI3P [1,max] ; positive Fact : Hypothetically, MON1A binds to endosomes that have high PI3P concentration, allowing the Rab5/Rab7 transition by froming a complexe with Ccz1. "Maturation of autophagosomes and endosomes: A key role for Rab7" PMID : 23220125
- Atg16L_Atg5_Atg12: levels 0-1. PI3P [1,max] ; positive Fact : The formation of the Atg5/Atg12/Atg16L complexe (2:2:2 stochiometry) allow revealing the membrane interacting region of Atg5. Also, this complexe seems to be attracted to the PI3P produced by the VSP34 at the PAS. "Biology and trafficking of ATG9 and ATG16L1, two proteins that regulate autophagosome formation" PMID : 23669359  IKBKB [1,max] ; positive Fact : transactivation of ATG5 stimulated by IKBKB (indepedant of RELA) "Regulation of autophagy by stress-responsive transcription factors" PMID : 23726895  FOXO [1,max] ; positive Fact : Transcription activation o
- NFκB: symbol NFkappaB; levels 0-1. I_kappa_B [1,max] ; negative "KrasG12D-Induced IKK2_β_NF-κB Activation by IL-1α and p62 Feedforward Loops Is Required for Development of Pancreatic Ductal Adenocarcinoma" PMID : 22264792
- IKBKB: levels 0-1. [CORRECTED 2026-09: added TNF_R_or_DR as an alternative activator - TNFR/death-receptor engagement activates IKK independently of the autophagy TRAF6 branch (Micheau & Tschopp 2003).] IKBKB   TRAF6 [1,max] ; positive "KrasG12D-Induced IKK2_β_NF-κB Activation by IL-1α and p62 Feedforward Loops Is Required for Development of Pancreatic Ductal Adenocarcinoma" PMID : 22264792
- IκB: symbol NFKBIA; levels 0-1. IKK2 [1,max] ; negative "KrasG12D-Induced IKK2_β_NF-κB Activation by IL-1α and p62 Feedforward Loops Is Required for Development of Pancreatic Ductal Adenocarcinoma" PMID : 22264792
- Autop_digestion: levels 0-1
- pRB: levels 0-1. p21 [1,max] ; positive Fact : p21 inhibit the cyclin dependent kinase that inhibit pRB "p53 and autophagy in cancer: guardian of the genome meets guardian of the proteome" PMID : 21112207
- Cell_cycle: levels 0-1. pRB [1,max] ; negative Fact : As long as pRB is active, the cell cycle is reversibly stopped. "p53 and autophagy in cancer: guardian of the genome meets guardian of the proteome" PMID : 21112207
- Bax: symbol BAX; levels 0-1. NFkappaB [1,max] ; negative Fact : downregulation of transcription by NFkappaB "Regulation of autophagy by stress-responsive transcription factors" PMID : 23726895  BCL2 [1,max] ; negative Fact : BCL2 prevent the pro-apoptotic activity of other Bcl-2 like proteins (BAX and BAK) "Apoptosis Regulation at the Mitochondrial Outer Membrane" PMID: 24453042  BCL2L11 [1,max] ; positive Fact : Simple depletion of BCL-2 isn't enough to induce MOMP. BAX must also be activated by Bim or Bid in order to trigger MOMP. BID [1,max] ; positive Fact : BID is cleaved by caspase 8, and its cleaved form can activa
- Puma: symbol BBC3; levels 0-1. Atphgo_mat [1,max] ; negative Fact : When autophagy increase, BBC3 level decrease "Autophagy controls the kinetics and extent of mitochondrial apoptosis by regulating PUMA levels" PMID: 24685133  mRNA_BBC3 [1,max] ; positive "Sp1 is involved in H2O2-induced PUMA gene expression and apoptosis in colorectal cancer cells" PMID: 18811981 "Sp1 and p73 activate PUMA following serum starvation" PMID: 18579560
- Mitoch permeability: symbol MOMP; levels 0-1. Bax [1,max] ; positive "Apoptosis Regulation at the Mitochondrial Outer Membrane" PMID : 24453042 "BH3-only proteins: a 20-year stock-take" PMID: 25565426  cMyc [1,max] ; positive Fact : cMyc seems to induce the release of Cyt_c through MOMP in a Bid dependent manner. "Self-consumption: the interplay of autophagy and apoptosis" PMID : 24401948  PARKIN [1,max] ; negative VPS34 [1,max] ; negative Ulk_C [1,max] ; negative LC3-II [1,max] ; negative Fact : PARKIN target the defective mitochondry for mitophagy, hence removing it for the cytoplasm. "Self-consumption: the interplay of autophagy and ap